Streptozocin (part 22 of 25)
Rattus norvegicus, Comparative Toxicogenomics Database, MeSH D013311

- Enalapril inhibits the reaction [[Streptozocin results in increased positive regulation of DNA catabolic process] which results in increased oxidation of Pyrimidines], in Kidney (PMID 21416479)
- Streptozocin results in increased positive regulation of DNA catabolic process, in Heart (PMID 21416479)
- Streptozocin results in increased positive regulation of DNA catabolic process, in Liver (PMID 21416479)
- Streptozocin results in increased positive regulation of DNA catabolic process, in Kidney (PMID 21416479)
- [Streptozocin results in increased positive regulation of DNA catabolic process] which results in increased oxidation of Purines, in Heart (PMID 21416479)
- [Streptozocin results in increased positive regulation of DNA catabolic process] which results in increased oxidation of Purines, in Liver (PMID 21416479)
- [Streptozocin results in increased positive regulation of DNA catabolic process] which results in increased oxidation of Purines, in Kidney (PMID 21416479)
- [Streptozocin results in increased positive regulation of DNA catabolic process] which results in increased oxidation of Pyrimidines, in Heart (PMID 21416479)
- [Streptozocin results in increased positive regulation of DNA catabolic process] which results in increased oxidation of Pyrimidines, in Liver (PMID 21416479)
- [Streptozocin results in increased positive regulation of DNA catabolic process] which results in increased oxidation of Pyrimidines, in Kidney (PMID 21416479)
- fenugreek seed meal inhibits the reaction [Streptozocin results in increased positive regulation of extracellular matrix assembly], in Kidney Glomerulus (PMID 25057273)
- MFN2 protein mutant form inhibits the reaction [Streptozocin results in increased positive regulation of extracellular matrix assembly], in Kidney Glomerulus (PMID 27997345)
- Streptozocin results in increased positive regulation of extracellular matrix assembly, in Kidney Glomerulus (PMID 25057273, 27997345)
- bisacurone inhibits the reaction [[Dietary Sugars co-treated with Dietary Fats co-treated with Streptozocin] results in increased positive regulation of feeding behavior] (PMID 36510688)
- chebulagic acid inhibits the reaction [[Dietary Fats co-treated with Streptozocin] results in increased positive regulation of feeding behavior] (PMID 34470562)
- [Dietary Fats co-treated with Streptozocin] results in increased positive regulation of feeding behavior (PMID 29614383, 34470562)
- [Dietary Sugars co-treated with Dietary Fats co-treated with Streptozocin] results in increased positive regulation of feeding behavior (PMID 36510688)
- Glyburide inhibits the reaction [[Dietary Sugars co-treated with Dietary Fats co-treated with Streptozocin] results in increased positive regulation of feeding behavior] (PMID 36510688)
- Plant Extracts inhibits the reaction [[Dietary Fats co-treated with Streptozocin] results in increased positive regulation of feeding behavior] (PMID 29614383)
- Streptozocin results in increased positive regulation of feeding behavior (PMID 38049026)
- [Fructose co-treated with Streptozocin] results in increased positive regulation of fructose 1,6-bisphosphate 1-phosphatase activity, in Testis (PMID 33823243)
- geraniol inhibits the reaction [Streptozocin results in increased positive regulation of fructose 1,6-bisphosphate 1-phosphatase activity], in Kidney (PMID 28330423)
- geraniol inhibits the reaction [Streptozocin results in increased positive regulation of fructose 1,6-bisphosphate 1-phosphatase activity], in Liver (PMID 28330423)
- Gliclazide inhibits the reaction [Streptozocin results in increased positive regulation of fructose 1,6-bisphosphate 1-phosphatase activity], in Kidney (PMID 28330423)
- Gliclazide inhibits the reaction [Streptozocin results in increased positive regulation of fructose 1,6-bisphosphate 1-phosphatase activity], in Liver (PMID 28330423)
- Metformin inhibits the reaction [[Fructose co-treated with Streptozocin] results in increased positive regulation of fructose 1,6-bisphosphate 1-phosphatase activity], in Testis (PMID 33823243)
- Streptozocin results in increased positive regulation of fructose 1,6-bisphosphate 1-phosphatase activity, in Kidney (PMID 28330423)
- Streptozocin results in increased positive regulation of fructose 1,6-bisphosphate 1-phosphatase activity, in Liver (PMID 28330423)
- vanillin inhibits the reaction [[Fructose co-treated with Streptozocin] results in increased positive regulation of fructose 1,6-bisphosphate 1-phosphatase activity], in Testis (PMID 33823243)
- [Berberine co-treated with Streptozocin] results in increased positive regulation of glucose metabolic process, in Blood (PMID 15066220)
- [Glyburide co-treated with Streptozocin] results in increased positive regulation of glucose metabolic process, in Blood (PMID 15066220)
- Streptozocin promotes the reaction [Dibutyl Phthalate results in increased positive regulation of glucose metabolic process], in Blood (PMID 32810643)
- 2-hydroxy-4-methoxy benzoic acid inhibits the reaction [Streptozocin results in decreased positive regulation of glutathione peroxidase activity], in Erythrocytes (PMID 23716880)
- 5,3'-dihydroxy-3,6,7,4',5'-pentamethoxyflavone inhibits the reaction [Streptozocin results in decreased positive regulation of glutathione peroxidase activity], in Retina (PMID 25986969)
- fenugreek seed meal inhibits the reaction [Streptozocin results in decreased positive regulation of glutathione peroxidase activity], in Kidney Glomerulus (PMID 25057273)
- Glyburide inhibits the reaction [Streptozocin results in decreased positive regulation of glutathione peroxidase activity], in Erythrocytes (PMID 23716880)
- notoginsenoside R1 inhibits the reaction [Streptozocin results in decreased positive regulation of glutathione peroxidase activity], in Serum (PMID 25503068)
- notoginsenoside R1 inhibits the reaction [Streptozocin results in decreased positive regulation of glutathione peroxidase activity], in Kidney Cortex (PMID 25503068)
- Streptozocin results in decreased positive regulation of glutathione peroxidase activity, in Retina (PMID 25986969)
- Streptozocin results in decreased positive regulation of glutathione peroxidase activity, in Serum (PMID 25503068)
- Streptozocin results in decreased positive regulation of glutathione peroxidase activity, in Kidney Cortex (PMID 25503068)
- Streptozocin results in decreased positive regulation of glutathione peroxidase activity, in Kidney Glomerulus (PMID 25057273)
- Streptozocin results in decreased positive regulation of glutathione peroxidase activity, in Erythrocytes (PMID 23716880)
- Streptozocin results in decreased positive regulation of glutathione peroxidase activity, in Liver (PMID 12242689)
- Streptozocin results in increased positive regulation of glutathione peroxidase activity, in Kidney (PMID 12242689)
- Streptozocin results in increased positive regulation of heart growth, in Heart (PMID 12242689)
- MFN2 protein mutant form inhibits the reaction [Streptozocin results in increased positive regulation of histone H3-K27 acetylation], in Kidney Glomerulus (PMID 27997345)
- Streptozocin results in increased positive regulation of histone H3-K27 acetylation, in Kidney Glomerulus (PMID 27997345)
- MFN2 protein mutant form inhibits the reaction [Streptozocin results in increased positive regulation of hydrogen peroxide biosynthetic process], in Kidney Glomerulus (PMID 27997345)
- Streptozocin results in increased positive regulation of hydrogen peroxide biosynthetic process, in Kidney Glomerulus (PMID 27997345)
- [Fructose co-treated with Streptozocin] results in increased positive regulation of hydrolase activity, in Testis (PMID 33823243)
- Metformin inhibits the reaction [[Fructose co-treated with Streptozocin] results in increased positive regulation of hydrolase activity], in Testis (PMID 33823243)
- vanillin inhibits the reaction [[Fructose co-treated with Streptozocin] results in increased positive regulation of hydrolase activity], in Testis (PMID 33823243)
- FeCl tetrakis-2-(triethyleneglycolmonomethylether)pyridylporphyrin inhibits the reaction [Streptozocin results in increased positive regulation of leukocyte adhesion to vascular endothelial cell], in Retina, Microvessels (PMID 15370362)
- N-(oxo-5,6-dihydrophenanthridin-2-yl)-N,N-dimethylacetamide hydrochloride inhibits the reaction [Streptozocin results in increased positive regulation of leukocyte adhesion to vascular endothelial cell], in Retina, Microvessels (PMID 15370362)
- Streptozocin results in increased positive regulation of leukocyte adhesion to vascular endothelial cell, in Retina, Microvessels (PMID 15370362)
- [Fructose co-treated with Streptozocin] results in increased positive regulation of lipase activity, in Testis (PMID 33823243)
- Metformin inhibits the reaction [[Fructose co-treated with Streptozocin] results in increased positive regulation of lipase activity], in Testis (PMID 33823243)
- vanillin inhibits the reaction [[Fructose co-treated with Streptozocin] results in increased positive regulation of lipase activity], in Testis (PMID 33823243)
- Streptozocin results in increased positive regulation of lipid catabolic process, in Kidney (PMID 37224990)
- sulbutiamine inhibits the reaction [Streptozocin results in increased positive regulation of lipid catabolic process], in Kidney (PMID 37224990)
- 4-(4-(3-adamantan-1-ylureido)cyclohexyloxy)benzoic acid inhibits the reaction [Streptozocin results in increased positive regulation of macrophage chemotaxis], in Kidney Cortex (PMID 23611540)
- stannous mesoporphyrin inhibits the reaction [4-(4-(3-adamantan-1-ylureido)cyclohexyloxy)benzoic acid inhibits the reaction [Streptozocin results in increased positive regulation of macrophage chemotaxis]], in Kidney Cortex (PMID 23611540)
- Streptozocin results in increased positive regulation of macrophage chemotaxis, in Kidney Cortex (PMID 23611540)
- Resveratrol inhibits the reaction [Streptozocin affects positive regulation of monocyte chemotactic protein-1 production], in Thoracic Arteries (PMID 24513509)
- Resveratrol inhibits the reaction [Streptozocin affects positive regulation of monocyte chemotactic protein-1 production], in Carotid Arteries (PMID 24513509)
- Streptozocin affects positive regulation of monocyte chemotactic protein-1 production, in Thoracic Arteries (PMID 24513509)
- Streptozocin affects positive regulation of monocyte chemotactic protein-1 production, in Carotid Arteries (PMID 24513509)
- Resveratrol inhibits the reaction [Streptozocin results in decreased positive regulation of multicellular organism growth], in Kidney (PMID 22733486)
- Streptozocin results in decreased positive regulation of multicellular organism growth, in Serum (PMID 24413998)
- Streptozocin results in decreased positive regulation of multicellular organism growth, in Kidney (PMID 22733486)
- Quercetin inhibits the reaction [Streptozocin results in increased positive regulation of NF-kappaB transcription factor activity], in Liver (PMID 16177186)
- Streptozocin results in increased positive regulation of NF-kappaB transcription factor activity, in Liver (PMID 16177186)
- Resveratrol inhibits the reaction [[Streptozocin co-treated with Niacinamide] results in increased positive regulation of NIK/NF-kappaB signaling], in Heart (PMID 23677724)
- [Streptozocin co-treated with Niacinamide] results in increased positive regulation of NIK/NF-kappaB signaling, in Heart (PMID 23677724)
- [Fructose co-treated with Streptozocin] results in increased positive regulation of nitric oxide biosynthetic process, in Testis (PMID 33823243)
- geraniol inhibits the reaction [Streptozocin results in increased positive regulation of nitric oxide biosynthetic process], in Sciatic Nerve, Cytosol (PMID 24752916)
- geraniol inhibits the reaction [Streptozocin results in increased positive regulation of nitric oxide biosynthetic process], in Neocortex (PMID 24752916)
- geraniol inhibits the reaction [Streptozocin results in increased positive regulation of nitric oxide biosynthetic process], in Cerebellum (PMID 24752916)
- geraniol inhibits the reaction [Streptozocin results in increased positive regulation of nitric oxide biosynthetic process], in Corpus Striatum (PMID 24752916)
- idebenone inhibits the reaction [Streptozocin results in increased positive regulation of nitric oxide biosynthetic process], in Heart (PMID 28648635)
- idebenone inhibits the reaction [Streptozocin results in increased positive regulation of nitric oxide biosynthetic process], in Placenta (PMID 34175429)
- Metformin inhibits the reaction [[Fructose co-treated with Streptozocin] results in increased positive regulation of nitric oxide biosynthetic process], in Testis (PMID 33823243)
- Streptozocin results in increased positive regulation of nitric oxide biosynthetic process, in Heart (PMID 28648635)
- Streptozocin results in increased positive regulation of nitric oxide biosynthetic process, in Sciatic Nerve, Cytosol (PMID 24752916)
- Streptozocin results in increased positive regulation of nitric oxide biosynthetic process, in Neocortex (PMID 24752916)
- Streptozocin results in increased positive regulation of nitric oxide biosynthetic process, in Cerebellum (PMID 24752916)
- Streptozocin results in increased positive regulation of nitric oxide biosynthetic process, in Corpus Striatum (PMID 24752916)
- Streptozocin results in increased positive regulation of nitric oxide biosynthetic process, in Hippocampus (PMID 24752916)
- Streptozocin results in increased positive regulation of nitric oxide biosynthetic process, in Placenta (PMID 34175429)
- vanillin inhibits the reaction [[Fructose co-treated with Streptozocin] results in increased positive regulation of nitric oxide biosynthetic process], in Testis (PMID 33823243)
- [Carbamazepine affects the susceptibility to [Dietary Fats co-treated with Streptozocin]] which results in increased positive regulation of organ growth, in Liver (PMID 35786680)
- [[Dietary Fats co-treated with Carbamazepine] affects the susceptibility to Streptozocin] which results in increased positive regulation of organ growth, in Liver (PMID 35786680)
- [Dietary Fats co-treated with Streptozocin co-treated with Carbamazepine] results in increased positive regulation of organ growth, in Liver (PMID 35786680)
- Streptozocin results in increased positive regulation of organ growth, in Liver (PMID 35993117)
- AGT protein modified form inhibits the reaction [Streptozocin results in increased positive regulation of p38MAPK cascade], in Penis, Blood Vessels (PMID 28299329)
- Streptozocin results in increased positive regulation of p38MAPK cascade, in Penis, Blood Vessels (PMID 28299329)
- geraniol inhibits the reaction [Streptozocin results in increased positive regulation of phosphatase activity], in Kidney (PMID 28330423)
- geraniol inhibits the reaction [Streptozocin results in increased positive regulation of phosphatase activity], in Liver (PMID 28330423)
- Gliclazide inhibits the reaction [Streptozocin results in increased positive regulation of phosphatase activity], in Kidney (PMID 28330423)
- Gliclazide inhibits the reaction [Streptozocin results in increased positive regulation of phosphatase activity], in Liver (PMID 28330423)
- Streptozocin results in increased positive regulation of phosphatase activity, in Kidney (PMID 28330423)
- Streptozocin results in increased positive regulation of phosphatase activity, in Liver (PMID 28330423)
- 2-hydroxy-4-methoxy benzoic acid inhibits the reaction [Streptozocin results in decreased positive regulation of P-type sodium:potassium-exchanging transporter activity], in Erythrocytes, Membranes (PMID 23716880)
- Glyburide inhibits the reaction [Streptozocin results in decreased positive regulation of P-type sodium:potassium-exchanging transporter activity], in Erythrocytes, Membranes (PMID 23716880)
- Streptozocin results in decreased positive regulation of P-type sodium:potassium-exchanging transporter activity, in Erythrocytes, Membranes (PMID 23716880)
- geraniol inhibits the reaction [Streptozocin results in increased positive regulation of reactive oxygen species biosynthetic process], in Sciatic Nerve, Cytosol (PMID 24752916)
- geraniol inhibits the reaction [Streptozocin results in increased positive regulation of reactive oxygen species biosynthetic process], in Neocortex (PMID 24752916)
- geraniol inhibits the reaction [Streptozocin results in increased positive regulation of reactive oxygen species biosynthetic process], in Corpus Striatum (PMID 24752916)
- geraniol inhibits the reaction [Streptozocin results in increased positive regulation of reactive oxygen species biosynthetic process], in Hippocampus (PMID 24752916)
- geraniol inhibits the reaction [[Streptozocin results in increased positive regulation of reactive oxygen species biosynthetic process] which results in increased abundance of Peroxides], in Sciatic Nerve, Cytosol (PMID 24752916)
- geraniol inhibits the reaction [[Streptozocin results in increased positive regulation of reactive oxygen species biosynthetic process] which results in increased abundance of Peroxides], in Neocortex (PMID 24752916)
- geraniol inhibits the reaction [[Streptozocin results in increased positive regulation of reactive oxygen species biosynthetic process] which results in increased abundance of Peroxides], in Hippocampus (PMID 24752916)
- geraniol inhibits the reaction [[Streptozocin results in increased positive regulation of reactive oxygen species biosynthetic process] which results in increased abundance of Peroxides], in Cerebellum, Mitochondria (PMID 24752916)
- geraniol inhibits the reaction [[Streptozocin results in increased positive regulation of reactive oxygen species biosynthetic process] which results in increased abundance of Peroxides], in Corpus Striatum, Mitochondria (PMID 24752916)
- Ibuprofen inhibits the reaction [Streptozocin results in increased positive regulation of reactive oxygen species biosynthetic process], in Neocortex, Synaptosomes (PMID 24333387)
- Ibuprofen inhibits the reaction [Streptozocin results in increased positive regulation of reactive oxygen species biosynthetic process], in Hippocampus, Synaptosomes (PMID 24333387)
- Memantine inhibits the reaction [Streptozocin results in increased positive regulation of reactive oxygen species biosynthetic process], in Neocortex, Synaptosomes (PMID 24333387)
- Memantine inhibits the reaction [Streptozocin results in increased positive regulation of reactive oxygen species biosynthetic process], in Hippocampus, Synaptosomes (PMID 24333387)
- Streptozocin promotes the reaction [[Oxygen deficiency co-treated with Blood Glucose deficiency] results in increased positive regulation of reactive oxygen species biosynthetic process], in Myocytes, Cardiac (PMID 30611788)
- Streptozocin results in increased positive regulation of reactive oxygen species biosynthetic process, in Neocortex, Synaptosomes (PMID 24333387)
- Streptozocin results in increased positive regulation of reactive oxygen species biosynthetic process, in Hippocampus, Synaptosomes (PMID 24333387)
- Streptozocin results in increased positive regulation of reactive oxygen species biosynthetic process, in Sciatic Nerve, Cytosol (PMID 24752916)
- Streptozocin results in increased positive regulation of reactive oxygen species biosynthetic process, in Neocortex (PMID 24752916)
- Streptozocin results in increased positive regulation of reactive oxygen species biosynthetic process, in Cerebellum (PMID 24752916)
- Streptozocin results in increased positive regulation of reactive oxygen species biosynthetic process, in Corpus Striatum (PMID 24752916)
- Streptozocin results in increased positive regulation of reactive oxygen species biosynthetic process, in Hippocampus (PMID 24752916)
- Streptozocin results in increased positive regulation of reactive oxygen species biosynthetic process, in Kidney (PMID 16478977)
- [Streptozocin results in increased positive regulation of reactive oxygen species biosynthetic process] which results in increased abundance of Peroxides, in Sciatic Nerve, Cytosol (PMID 24752916)
- [Streptozocin results in increased positive regulation of reactive oxygen species biosynthetic process] which results in increased abundance of Peroxides, in Neocortex (PMID 24752916)
- [Streptozocin results in increased positive regulation of reactive oxygen species biosynthetic process] which results in increased abundance of Peroxides, in Cerebellum (PMID 24752916)
- [Streptozocin results in increased positive regulation of reactive oxygen species biosynthetic process] which results in increased abundance of Peroxides, in Corpus Striatum (PMID 24752916)
- [Streptozocin results in increased positive regulation of reactive oxygen species biosynthetic process] which results in increased abundance of Peroxides, in Hippocampus (PMID 24752916)
- tempol inhibits the reaction [Streptozocin results in increased positive regulation of reactive oxygen species biosynthetic process], in Kidney (PMID 16478977)
- Allopurinol inhibits the reaction [Streptozocin results in increased positive regulation of sequestering of triglyceride], in Liver (PMID 23647015)
- Quercetin inhibits the reaction [Streptozocin results in increased positive regulation of sequestering of triglyceride], in Liver (PMID 23647015)
- Streptozocin results in increased positive regulation of sequestering of triglyceride, in Liver (PMID 23647015)
- Ibuprofen inhibits the reaction [Streptozocin results in decreased positive regulation of succinate dehydrogenase activity], in Neocortex, Synaptosomes, Mitochondria (PMID 24333387)
- Ibuprofen inhibits the reaction [Streptozocin results in decreased positive regulation of succinate dehydrogenase activity], in Hippocampus, Synaptosomes, Mitochondria (PMID 24333387)
- Memantine inhibits the reaction [Streptozocin results in decreased positive regulation of succinate dehydrogenase activity], in Neocortex, Synaptosomes, Mitochondria (PMID 24333387)
- Memantine inhibits the reaction [Streptozocin results in decreased positive regulation of succinate dehydrogenase activity], in Hippocampus, Synaptosomes, Mitochondria (PMID 24333387)
- Streptozocin results in decreased positive regulation of succinate dehydrogenase activity, in Neocortex, Synaptosomes, Mitochondria (PMID 24333387)
- Streptozocin results in decreased positive regulation of succinate dehydrogenase activity, in Hippocampus, Synaptosomes, Mitochondria (PMID 24333387)
- Allopurinol inhibits the reaction [Streptozocin results in increased positive regulation of superoxide anion generation], in Liver (PMID 23647015)
- Quercetin inhibits the reaction [Streptozocin results in increased positive regulation of superoxide anion generation], in Liver (PMID 23647015)
- Streptozocin results in increased positive regulation of superoxide anion generation, in Liver (PMID 23647015)
- 2-hydroxy-4-methoxy benzoic acid inhibits the reaction [Streptozocin results in decreased positive regulation of superoxide dismutase activity], in Erythrocytes (PMID 23716880)
- 5,3'-dihydroxy-3,6,7,4',5'-pentamethoxyflavone inhibits the reaction [Streptozocin results in decreased positive regulation of superoxide dismutase activity], in Retina (PMID 25986969)
- fenugreek seed meal inhibits the reaction [Streptozocin results in decreased positive regulation of superoxide dismutase activity], in Kidney Glomerulus (PMID 25057273)
- Glyburide inhibits the reaction [Streptozocin results in decreased positive regulation of superoxide dismutase activity], in Erythrocytes (PMID 23716880)
- notoginsenoside R1 inhibits the reaction [Streptozocin results in decreased positive regulation of superoxide dismutase activity], in Serum (PMID 25503068)
- notoginsenoside R1 inhibits the reaction [Streptozocin results in decreased positive regulation of superoxide dismutase activity], in Kidney Cortex (PMID 25503068)
- [Propolis co-treated with Streptozocin co-treated with Chlorpyrifos] results in increased positive regulation of superoxide dismutase activity, in Heart (PMID 31400774)
- [Propolis co-treated with Streptozocin] promotes the reaction [Chlorpyrifos results in increased positive regulation of superoxide dismutase activity], in Heart (PMID 31400774)
- Propolis inhibits the reaction [[Streptozocin co-treated with Chlorpyrifos] results in increased positive regulation of superoxide dismutase activity], in Heart (PMID 31400774)
- Propolis inhibits the reaction [Streptozocin results in increased positive regulation of superoxide dismutase activity], in Heart (PMID 31400774)
- Quercetin inhibits the reaction [Streptozocin results in increased positive regulation of superoxide dismutase activity], in Liver (PMID 16177186)
- Resveratrol inhibits the reaction [Streptozocin results in decreased positive regulation of superoxide dismutase activity], in Kidney (PMID 22733486)
- [Streptozocin co-treated with Chlorpyrifos] results in increased positive regulation of superoxide dismutase activity, in Heart (PMID 31400774)
- [Streptozocin co-treated with geraniol] results in increased positive regulation of superoxide dismutase activity, in Sciatic Nerve (PMID 24752916)
- [Streptozocin co-treated with geraniol] results in increased positive regulation of superoxide dismutase activity, in Cerebellum (PMID 24752916)
- [Streptozocin co-treated with geraniol] results in increased positive regulation of superoxide dismutase activity, in Hippocampus (PMID 24752916)
- [Streptozocin co-treated with Propolis] results in increased positive regulation of superoxide dismutase activity, in Heart (PMID 31400774)
- Streptozocin promotes the reaction [Chlorpyrifos results in increased positive regulation of superoxide dismutase activity], in Heart (PMID 31400774)
- Streptozocin promotes the reaction [[Propolis co-treated with Chlorpyrifos] results in increased positive regulation of superoxide dismutase activity], in Heart (PMID 31400774)
- Streptozocin results in decreased positive regulation of superoxide dismutase activity, in Retina (PMID 25986969)
- Streptozocin results in decreased positive regulation of superoxide dismutase activity, in Serum (PMID 25503068)
- Streptozocin results in decreased positive regulation of superoxide dismutase activity, in Kidney Cortex (PMID 25503068)
- Streptozocin results in decreased positive regulation of superoxide dismutase activity, in Kidney Glomerulus (PMID 25057273)
- Streptozocin results in decreased positive regulation of superoxide dismutase activity, in Liver (PMID 12242689, 26286521)
- Streptozocin results in decreased positive regulation of superoxide dismutase activity, in Kidney (PMID 22733486)
- Streptozocin results in decreased positive regulation of superoxide dismutase activity, in Erythrocytes (PMID 23716880)
- Streptozocin results in increased positive regulation of superoxide dismutase activity, in Liver (PMID 16177186)
- Streptozocin results in increased positive regulation of superoxide dismutase activity, in Heart (PMID 28178614, 31400774)
- [Fructose co-treated with Streptozocin] results in increased positive regulation of transferase activity, in Testis (PMID 33823243)
- Metformin inhibits the reaction [[Fructose co-treated with Streptozocin] results in increased positive regulation of transferase activity], in Testis (PMID 33823243)
- vanillin inhibits the reaction [[Fructose co-treated with Streptozocin] results in increased positive regulation of transferase activity], in Testis (PMID 33823243)
- Resveratrol inhibits the reaction [Streptozocin affects positive regulation of tumor necrosis factor production], in Aorta, Thoracic (PMID 24513509)
- Resveratrol inhibits the reaction [Streptozocin affects positive regulation of tumor necrosis factor production], in Carotid Arteries (PMID 24513509)
- Streptozocin affects positive regulation of tumor necrosis factor production, in Aorta, Thoracic (PMID 24513509)
- Streptozocin affects positive regulation of tumor necrosis factor production, in Carotid Arteries (PMID 24513509)
- nifuroxazide inhibits the reaction [Streptozocin results in increased positive regulation of urine volume] (PMID 29291386)
- Streptozocin inhibits the reaction [Clonidine results in increased positive regulation of urine volume], in Kidney (PMID 1999276)
- Streptozocin results in increased positive regulation of urine volume, in Kidney (PMID 8371420)
- Streptozocin results in increased positive regulation of urine volume (PMID 29291386)
- AGT protein modified form inhibits the reaction [Streptozocin inhibits the reaction [Carbachol inhibits the reaction [Phenylephrine results in increased positive regulation of vasoconstriction]]], in Penis, Blood Vessels (PMID 28299329)
- esculetin inhibits the reaction [[Streptozocin co-treated with Dietary Fats] inhibits the reaction [Acetylcholine inhibits the reaction [Phenylephrine results in increased positive regulation of vasoconstriction]]], in Aorta, Thoracic (PMID 28946194)
- esculetin inhibits the reaction [[Streptozocin co-treated with Dietary Fats] promotes the reaction [AGT protein modified form results in increased positive regulation of vasoconstriction]], in Aorta, Thoracic (PMID 28946194)
- geraniol inhibits the reaction [Streptozocin inhibits the reaction [Acetylcholine inhibits the reaction [Phenylephrine results in increased positive regulation of vasoconstriction]]], in Aorta (PMID 27131411)
- geraniol inhibits the reaction [Streptozocin promotes the reaction [Phenylephrine results in increased positive regulation of vasoconstriction]], in Aorta (PMID 27131411)
- [Streptozocin co-treated with Dietary Fats] inhibits the reaction [Acetylcholine inhibits the reaction [Phenylephrine results in increased positive regulation of vasoconstriction]], in Aorta, Thoracic (PMID 28946194)
